A drug

[Properties]
  Formula: C11H12N2O3. HCl
  Exact mass: 256.0615
  Mol weight: 256.68

[Efficacy]
  Cardiotonic

[Interactions]
  Drug interaction

[Class]
  Cardiovascular agent
  DG01703  Cardiotonic
  DG01757  Amrinone type cardiotonic
  DG01507  Phosphodiesterase III inhibitor
  DG01757  Amrinone type cardiotonic

The drug described above: Bemarinone hydrochloride (USAN)
KEGG drug D03072

[Classification]
  Drug groups > Cardiovascular agent > DG01703  Cardiotonic > DG01757  Amrinone type cardiotonic
  Drug groups > Cardiovascular agent > DG01507  Phosphodiesterase III inhibitor > DG01757  Amrinone type cardiotonic

[Cross-references]
  CAS: 101626-69-1
  PubChem: 17397227
  LigandBox: D03072
